EC 3.2.1.4: cellulase (BRENDA) (part 6 of 49)
Reaction: endohydrolysis of (1->4)-beta-D-glucosidic linkages in cellulose, lichenin and cereal beta-D-glucans

Substrates and products (continued):
- no activity with cellobiose; Ruminiclostridium cellobioparum, Ruminiclostridium josui, Pisum sativum, Aspergillus niger, Acetivibrio thermocellus, Irpex lacteus [Shima 1989, Fujino 1989, MacLachlan 1988, Fujino 1991, Okada 1988, Joliff 1986, Okada 1985, Kanda 1980]
- no activity with crystalline cellulose or cellobiose; Psacothea hilaris [Sugimura 2003]
- no activity with laminarin, avicel, pullulan and pachyman; Orpinomyces joyonii [Ye 2001]
- no activity with p-nitrophenyl cellobiose; Ruminiclostridium cellulolyticum [Gaudin 2000]
- no activity with p-nitrophenyl-beta-D-glucopyranoside; Bacillus amyloliquefaciens, Bacillus amyloliquefaciens DL-3 [Lee 2008]
- no activity with p-nitrophenyl-beta-D-glucoside; Aspergillus niger, Acetivibrio thermocellus [Okada 1988, Joliff 1986, Okada 1985]
- no activity with starch; uncultured bacterium [Khalili Ghadikolaei 2018]
- no activity with tamarind xyloglucan, barley (1-3)(1-4)-beta-D-glucan, wheat arabinoxylan or birchwood xylan; Brassica napus [Molhoj 2001]
- no cleavage of cellotetraose, cellotriose and p-nitrophenyl-cellobiose; Ruminiclostridium cellulolyticum [Belaich 2002]
- no degradation of oat spelt xylan and larch wood xylan; Mucor circinelloides, Mucor circinelloides NRRL 26519 [Saha 2004]
- no hydrolysis of cellobiose; uncultured microorganism [Feng 2007]
- no hydrolysis of cellobioside, cellotrioside, cellotetraoside, laminarin, curdlan, xylan, p-nitrophenyl beta-D-cellotrioside and p-nitrophenyl beta-D-cellotetraoside; Niallia circulans, Niallia circulans KSM-N257 [Hakamada 2002]
- no hydrolysis of cellulose, cotton, oat splet xylan and birchwood xylan; Volvariella volvacea [Ding 2001]
- no hydrolysis of laminarin; Fibrobacter succinogenes, Fibrobacter succinogenes S85, Ruminiclostridium cellobioparum [Forano 1994, Shima 1989]
- no hydrolysis of p-nitrophenyl-beta-D-cellobioside and p-nitrophenyl-beta-D-cellotrioside, no exocellulase activity; Saccharolobus solfataricus [Girfoglio 2012]
- no substrae: cellobiose; Alicyclobacillus vulcanalis [Boyce 2015]
- no substrate: 4-methylumbelliferyl-beta-D-lactoside; Melanocarpus albomyces, Melanocarpus albomyces ALKO4237 [Miettinen-Oinonen 2004b]
- no substrate: 4-nitrophenyl cellobioside; uncultured bacterium [Okano 2015]
- no substrate: cellotriose, insoluble cellulose, avicel, birchwood xylan, oat grass xylan, laminarin, soluble chitin; Bellamya chinensis laeta, Bellamya chinensis laeta UM-2014 [Ueda 2016]
- no substrate: cellulose; Aspergillus niger, Aspergillus niger HO [Rawat 2015]
- no substrates: 4-nitrophenyl beta-D-glucopyranoside, cellulose; Bacillus subtilis, Bacillus subtilis LFS3 [Rawat 2012]
- no substrates: PCM3/pachyman, avicel, oat xylan; Saccharolobus solfataricus, Saccharolobus solfataricus P2 [Klose 2012]
- no substrates: alpha-glucan, cellobiose and xylan; Bacillus subtilis, Bacillus subtilis JS2004 [Zafar 2014]
- no substrates: avicel, 4-nitrophenyl beta-D-glucopyranoside, 4-nitrophenyl beta-D-cellobioside; Rasamsonia emersonii [Wang 2014]
- no substrates: avicel, arabinoxylan and xyloglucan; Phanerodontia chrysosporium [Godoy 2018]
- no substrates: beta-1,4-mannan, beta-1,4-glycol, chitosan or chitin; Thermoascus aurantiacus [Shepherd 1981]
- no substrates: cellobiose and cellotriose; Cryptopygus antarcticus [Song 2017]
- no substrates: cellotriose, cellobiose; Euphausia pacifica [Tsuji 2012]
- no substrates: cellotriose, cellobiose, p-nitrophenyl beta-D-cellobioside and p-nitrophenyl beta-D-cellotrioside, xylan, laminarin and lichenan, crystalline cellulose; Saccharolobus solfataricus, Saccharolobus solfataricus DSM 1617 [Huang 2005b]
- no substrates: chitosan, amylose; Ganoderma lucidum [Manavalan 2015]
- no substrates: laminarin, curdlan; Talaromyces verruculosus [Merzlov 2015]
- no substrates: starch, xylan, cellobiose, filter paper; Mycothermus thermophilus [Silva 2013]
- no substrates: xylan, avicel, alpha-cellulose, filter paper, laminarin, curdlan; Thermosipho sp. LD-2008 [Dipasquale 2014]
- poor activity against filter paper and avicel; uncultured microorganism [Cheng 2016]
- poor activity with laminarin and oat spelt xylan, no activity with Avicel; Bispora sp. MEY-1 [Luo 2010]
- starch as a substrate shows a relative activity of 0% and xlycan shows a relative activity of 0.9%; Bacillus sp. (in: Bacteria), Bacillus sp. (in: Bacteria) CTP-09 [Saleem 2008]
- substrate specificity, overview. Enzyme MtGH45 is unable to hydrolyze C3 and C4 oligosaccharides, cellobiose and cellotriose are detected as the main products when the enzyme is incubated with cellopentaose, which is completely hydrolyzed and the incubation with cellohexaose generates cellobiose, cellotriose, and cellotetraose as main products; Thermothelomyces thermophilus [Berto 2019]
- substrate specificity, overview. Poor activity with Avicel PH-101; Bacillus licheniformis, Bacillus licheniformis NCIMB 9375, Bacillus licheniformis Gibson 46, Bacillus licheniformis JCM 2505, Bacillus licheniformis NRRL NRS-1264, Bacillus licheniformis NBRC 12200, Bacillus licheniformis ATCC 14580, Bacillus licheniformis DSM 13 [de Araujo 2019]
- substrate specificity, overview. The GtGH45 is able to convert all tested oligosaccharides to glucose, however, small amounts of cellobiose, cellotriose, and cellotetraose are detected in the reaction products, indicating that the enzyme cannot convert efficiently small oligosaccharides probably due their mode of recognition in the enzyme catalytic cleft. The degradation of C5 and C6 by GtGH45 is almost complete with glucose being a main product; Gloeophyllum trabeum [Berto 2019]
- substrate-binding mode of cellulase 12A, overview. A network of interactions exists between the enzyme and its substrate. The sugar residues bound to the enzyme appear to be more ordered in the 22 and 21 subsites than in the 11, 12 and 23 subsites. In the E134C crystals the bound 21 sugar at the cleavage site consistently show the alpha-anomeric configuration, implicating an intermediate-like structure; Thermotoga maritima [Cheng 2011]
- synergistic biodegradation of waste papers using a combination of thermostable endoglucanase CTendo45 and cellobiohydrolase CtCel6 from Chaetomium thermophilum. CtCel6 significantly enhances the bioconversion process, and CTendo45 synergistically increases the degradation, with a maximum degree of synergistic effect of 1.67 when the mass ratio of CTendo45/CtCel6 is 5:3. Enzymatic hydrolysis of different paper materials, e.g. filter paper and office paper giving high activity, or newspaper and cardboard resulting in low activity, foolscap paper gives moderate activity. For newspaper, the recalcitrance to the enzymatic action may be caused by the high contents of hemicelluloses, lignin and various inorganic components; Thermochaetoides thermophila, Thermochaetoides thermophila IMI 039719, Thermochaetoides thermophila DSM 1495, Thermochaetoides thermophila CBS 144.50 [Li 2018b]
- the bifunctional enzyme also shows endoxylanase activity (EC 3.2.1.8) hydrolyzing beta-1,4-D-xylan from beechwood. Substrate specificity, overview. No endoglucanase activity on (+)-arabinogalactan, D-galacto-D-mannan, amylose, chitin, and sucrose. The enzyme shows activity with pretreated wheat straw and filter paper. CTendo7 produces cellooligosaccharides and xylooligosaccharides from the continuous enzymatic saccharification of carboxymethyl cellulose-Na and xylan, respectively; Thermochaetoides thermophila [Hua 2018]
- the crude enzyme releases reducing sugars from acid-pretreated straw at 75-85°C; Saccharolobus shibatae, Saccharolobus shibatae B12, Saccharolobus shibatae DSM 5389 [Boyce 2018]
- the enzyme also shows chitosanase activity. Colloidal chitosan, chitosan and glycol chitosan are hydrolyzed by Cel8A at 15-40% the activity of cellulose; Lysobacter sp., Lysobacter sp. IB-9374 [Ogura 2006]
- the enzyme consists of an N-terminal signal peptide, two glycosyl hydrolase family 5 catalytic modules, two novel carbohydrate-binding modules, two linker sequences, and a C-terminal sequence with an unknown function. Removal of the carbohydrate-binding modules from rCel5A reduces the catalytic activities with various polysaccharides remarkably; [Eubacterium] cellulosolvens [Yoda 2005]
- the enzyme does not degrade curdran, xylan, laminarin and pectin (0.5% each) at all; Salipaludibacillus agaradhaerens, Salipaludibacillus agaradhaerens JAM-KU023 [Hirasawa 2006]
- the enzyme does not hydrolyse 4-nitrophenyl beta-D-cellobioside and 4-nitrophenyl beta-D-cellotrioside. No activity could be detected with crystalline cellulose at both acidic and neutral pH values; Saccharolobus solfataricus, Saccharolobus solfataricus P2 [Huang 2005a]
- the enzyme does not hydrolyze cellobiose and cellotriose; Thermochaetoides thermophila [Ganju 1990]
- the enzyme harbors a carbohydrate binding module CBM2 and a glycoside hydrolase family 6 domain; Cellulomonas fimi, Cellulomonas fimi NBRC 15513, Cellulomonas fimi NCIMB 8980, Cellulomonas fimi NCTC 7547, Cellulomonas fimi ATCC 484, Cellulomonas fimi JCM 1341, Cellulomonas fimi DSM 20113 [Saxena 2018]
- the enzyme has a beta-1,4 hydrolytic mode of action. It shows no significant activity on PCM3/pachyman, microcrystalline cellulose, or on oat xylan. Concentrated solutions (80–90% v/v) of ionic liquids such as 1-ethyl-3-methylimidazolium acetate and 1,3-dimethylimidazolium dimethylphosphate are able to dissolve crystalline cellulose like AvicelW and cell wall polysaccharides, making them more accessible to hydrolytic enzymes; Saccharolobus solfataricus, Saccharolobus solfataricus P2 [Klose 2012]
- the enzyme has a unique catalytic efficiency on beta-1,4-glucans rather than mixed beta-1,3/1,4-glucans as compared to other GH45 endoglucanases. No activity on Avicel and 4-nitrophenyl beta-D-cellobioside; Fomitopsis palustris, Fomitopsis palustris FFPRI 0507 [Cha 2018]
- the enzyme is able to hydrolyse sugarcane bagasse, rice husk, and wheat bran, with the highest production of reducers/fermentable sugars within 24 h of saccharification for wheat bran (137.21 mg/g). Saccharification of agroindustrial residues, overview; Amphobotrys ricini, Amphobotrys ricini URM 5627 [Silva 2018]
- the enzyme is active with beta-D-glucans containing (1->3)- and (1->4)-bonds (EC 3.2.1.73, licheninase) and with beta-D-glucans containing only (1->4)-bonds (EC 3.2.1.4, cellulase). It shows an exclusive endoacting mechanism. No activity with 4-nitrophenyl beta-D-glucopyranoside, 4-nitrophenyl beta-D-cellobioside, avicel, curdlan, laminarin, cellulose, carboxymethyl cellulose, and xylan; uncultured bacterium [Schroeder 2018]
- the enzyme shows high affinity for carboxymethyl cellulose, but is also active with other substrates like beta-1,4-linked polysaccharides, including xyloglucan, glucomannan, beta-glucan, lichenin, and galactomannan; Fervidobacterium nodosum, Fervidobacterium nodosum ATCC 35602, Fervidobacterium nodosum DSM 5306 [Mohammad 2019]
- the enzyme strongly binds to filter paper despite having no recognizable carbohydrate binding module. No activity with cellotriose, 2,4-dinitrophenyl beta-cellobioside and 6-chloro-4-methylumbelliferyl beta-cellobioside. No cleavage of the internal beta-1,3-linkage is detected; Cellulomonas fimi, Cellulomonas fimi NBRC 15513, Cellulomonas fimi NCIMB 8980, Cellulomonas fimi NCTC 7547, Cellulomonas fimi ATCC 484, Cellulomonas fimi JCM 1341, Cellulomonas fimi DSM 20113 [Saxena 2018]
- the hydrolase exhibited chitosanase activity and cellulase activity; Trichoderma viride [Liu 2006a]
- the low-molecular weight enzyme form is able to form free fibres from filter paper; Trichoderma viride [Goksoyr 1980]
- trans-glucosidase activity also observed; Bacillus sp. (in: Bacteria), Bacillus sp. (in: Bacteria) No. 1139 [Fukumori 1985]
- transglycosylation activity with smaller soluble cellooligosaccharides; Thermotoga maritima [Rahman 2002]
- very poor or no substrates: laminarin, xyloglucan, birchwood xylan, arabinan, arabinoxylan, 4-nitrophenyl-beta-D-glucoside. Amino acids E209 and E319 act as proton donor and nucleophile in the catalytic domain; Phanerodontia chrysosporium [Huy 2016a]
- very poor substrates: laminarin, xyloglucan, no substrates: birchwood xylan, arabinan, arabinoxylan, mannan, 4-nitrophenyl beta-D-glucopyranoside; Phanerodontia chrysosporium [Huy 2016b]
- very poor substrates: laminarin, xyloglucan. No substrates: birchwood xylan, arabinan, arabinoxylan, 4-nitrophenyl-beta-D-glucopyranoside; Phanerodontia chrysosporium [Huy 2016a]
- when the oligosaccharides are modified by reduction with sodium borotritide, the second linkage from the reducing end becomes significantly susceptible to the enzyme and is preferentially cleaved; Dolabella auricularia [Anzai 1984]
- wild-type and mutant can not hydrolyze Avicel, laminarin and chitosan; Bacillus subtilis, Bacillus subtilis JA18 [Wang 2009a]
- with substrate cellulose, the substrate position is fixed by the alignment of one cellobiose unit between the two aromatic amino acid residues at subsites +1 and +2. During the enzyme reaction, the glucose structure of cellulose substrates is distorted at subsite -1, and the beta-1,4-glucoside bond between glucose moieties is twisted between subsites -1 and +1. Subsite -2 specifically recognizes the glucose residue, but recognition by subsites +1 and +2 is loose during the enzyme reaction. This type of recognition is important for creation of the distorted boat form of the substrate at subsite -1; Pyrococcus horikoshii [Kim 2011a]
- 2 cellobiose -> cellotetraose + H2O (transfer reaction); Trichoderma viride [Okada 1975b, Okada 1976]
- 2',4'-dinitrophenyl-beta-D-cellobiose + H2O -> ?; Cellulomonas fimi [Tomme 1994]
- 2,3-di-O-methylated cellulase + H2O -> ? (2,3-di-O-methylated cellulase, having a trace amount of unsubstituted glucose units is hydrolyzed. Only the linkages between glucose units and 2,3-di-O-methylated units are cleaved. No hydrolysis of 2,3-di-O-methylcellulose, having every structural unit of them regioselectively substituted); Trichoderma viride [Nojiri 1990]
- 2,4-dinitrophenyl beta-cellobioside + H2O -> ?; Cellulomonas fimi, Cellulomonas fimi NBRC 15513, Cellulomonas fimi NCIMB 8980, Cellulomonas fimi NCTC 7547, Cellulomonas fimi ATCC 484, Cellulomonas fimi JCM 1341, Cellulomonas fimi DSM 20113 [Saxena 2018]
- 2,4-dinitrophenyl beta-cellotrioside + H2O -> 2,4-dinitrophenyl beta-cellobioside + D-glucose (cleavage occurs between the second and third sugar residues with no release of chromophore, thus no colour change); Cellulomonas fimi [Saxena 2018]
- 2,4-dinitrophenyl beta-D-cellobioside + H2O -> ?; Thermobifida fusca, Thermobifida fusca Cel9A [Zhou 2004]
- 2-hydroxyethyl cellulose + H2O -> ?; Geobacillus thermodenitrificans, Geobacillus thermodenitrificans T12 [Daas 2018]
- 4''',6'''-O-benzylidene 2-chloro-4-nitrophenyl-beta-cellotrioside + H2O -> 4'',6''-O-benzylidene beta-cellobioside + 2-chloro-4-nitrophenyl beta-D-glucoside (specific and sensitive assay of endo-1,4-beta-glucanase (cellulase). The substrate mixture comprises benzylidene end-blocked 2-chloro-4-nitrophenyl-beta-cellotrioside in the presence of thermostable beta-glucosidase. On hydrolysis by cellulase, the 2-chloro-4-nitrophenyl-beta-glycoside is immediately hydrolysed to 2-chloro-4-nitrophenol and free D-glucose by the beta-glucosidase in the substrate mixture); Thermotoga maritima, Trichoderma longibrachiatum, Bacillus amyloliquefaciens, Thermotoga maritima DSM 3109 [McCleary 2014]
- 4-methylumbelliferyl beta-cellotrioside + H2O -> ?; Thermobifida fusca [Li 2008a]
- 4-methylumbelliferyl beta-D-cellobioside + H2O -> ?; Saccharolobus solfataricus [Klose 2012]
- 4-methylumbelliferyl beta-D-lactoside + H2O -> 4-methylumbelliferone + D-lactose; Rasamsonia emersonii [Voutilainen 2010, Wolski 2016]
- 4-methylumbelliferyl cellobioside + H2O -> 4-methylumbelliferone + cellobiose; Trichoderma reesei [Bayram Akcapinar 2015]
- 4-methylumbelliferyl cellobioside + H2O -> ?; Bacillus cellulyticus K-12, Niallia circulans [Lee 1999, Kim 1995]
- 4-methylumbelliferyl-beta-D-lactoside + H2O -> 4-methylumbelliferone + D-lactose; Melanocarpus albomyces, Melanocarpus albomyces ALKO4237 [Miettinen-Oinonen 2004b]
- 4-methylumbelliferyl-beta-D-lactoside + H2O -> 4-methylumbelliferone + D-lactose (very low activity); Melanocarpus albomyces [Szijarto 2008]
- 4-nitrophenyl 4,6-O-(3-oxobutylidene)-beta-D-cellopentaoside + H2O -> 4,6-O-(3-oxobutylidene)-beta-D-cellotriose + 4-nitrophenyl-beta-D-cellobioside; Trichoderma longibrachiatum, Bacillus amyloliquefaciens, Aspergillus niger [Mangan 2016]
- 4-nitrophenyl beta-D-cellobioside + H2O -> 4-nitrophenol + cellobiose (0.16% of the activity with carboxymethyl cellulose); Thermosipho sp. LD-2008 [Dipasquale 2014]
- 4-nitrophenyl beta-D-cellobioside + H2O -> ? (7.7% of the activity with carboxymethyl cellulose); Xanthomonas sp. EC102 [Woo 2014]
- 4-nitrophenyl beta-D-glucopyranoside + H2O -> 4-nitrophenol + beta-D-glucose (33.2% of the activtiy with carboxymethyl cellulose); bacterium enrichment culture [Wang 2015]
- 4-nitrophenyl beta-D-glucopyranoside + H2O -> 4-nitrophenol + D-glucopyranose (low activity); Thermothelomyces thermophilus, Thermothelomyces thermophilus D-14 [Roy 1990]
- 4-nitrophenyl beta-D-glucopyranoside + H2O -> 4-nitrophenol + D-glucose; Gracilibacillus sp., Gracilibacillus sp. SK1 [Yu 2015]
- 4-nitrophenyl beta-D-glucoside + H2O -> 4-nitrophenol + beta-D-glucose (low activity); Pyrococcus furiosus [Bauer 1999]

References:
[Forano 1994] Forano, E.; Broussolle, V.; Gaudet, G.; Bryant, J.A. Molecular cloning, expression, and characterization of a new endoglucanase gene from Fibrobacter succinogenes S85 (1994), Curr. Microbiol., 28, 7-14.
[Shima 1989] Shima, S.; Kato, J.; Igarashi, Y.; Kodama, T. Cloning and expression of a Clostridium cellobioparum cellulase gene and its excretion from Escherichia coli JM 109 (1989), J. Ferment. Bioeng., 68, 75-78.
[Fujino 1989] Fujino, T.; Sukhumavasi, J.; Sasaki, T.; Ohmiya, K.; Shimizu, S. Purification and properties of an endo-1,4-beta-glucanase from Clostridium josui (1989), J. Bacteriol., 171, 4076-4079.
[MacLachlan 1988] MacLachlan, G. beta-Glucanases from Pisum sativum (1988), Methods Enzymol., 160, 382-391.
[Fujino 1991] Fujino, T.; Ohmiya, K. Cloning of the celB gene encoding endo-1,4-beta-glucanase-2 from Clostridium josui in Escherichia coli and the properties of the translated product (1991), J. Ferment. Bioeng., 72, 422-425.
[Okada 1988] Okada, G. Cellulase of Aspergillus niger (1988), Methods Enzymol., 160, 259-264.
[Joliff 1986] Joliff, G.; Beguin, P.; Juy, M.; Millet, J.; Ryter, A.; Poljak, R.; Aubert, J.P. Isolation, crystallization and properties of a new cellulase of Clostridium thermocellum overproduced in Escherichia coli (1986), Bio/Technology, 4, 896-900.
[Okada 1985] Okada, G. Purification and properties of a cellulase from Aspergillus niger (1985), Agric. Biol. Chem., 49, 1257-1265.
[Fukumori 1985] Fukumori, F.; Kudo, T.; Horikoshi, K. Purification and properties of a cellulase from alkalophilic Bacillus sp. No. 1139 (1985), J. Gen. Microbiol., 131, 3339-3345.
[Nojiri 1990] Nojiri, M.; Kondo, T. Application of regiosselectivity substituted methylcellulose to characterize the reaction mechanism of cellulase (1990), Macromolecules, 29, 2392-2395.
[Anzai 1984] Anzai, H.; Nisizawa, K.; Matsuda, K. Purification and characterization of a cellulase from Dolabella auricularia (1984), J. Biochem., 96, 1381-1390.
[Goksoyr 1980] Goksoyr, J.; Eriksen, J. Cellulases (1980), Econ. Microbiol., 5, 283-330.
[Kanda 1980] Kanda, T.; Wakabayashi, K.; Nisizawa, K. Purification and properties of a lower-molecular-weight endo-cellulase from Irpex lacteus (Polyporus tulipiferae) (1980), J. Biochem., 87, 1625-1634.
[Okada 1975b] Okada, G.; Nisizawa, K. Enzymatic studies on a cellulase system of Trichoderma viride. III. Transglycosylation properties of two cellulase components of random type (1975), J. Biochem., 78, 297-306.
[Okada 1976] Okada, G. Enzymatic studies on a cellulase system of Trichoderma viride. IV. Purification and properties of a less-random type cellulase (1976), J. Biochem., 80, 913-922.
[Tomme 1994] Tomme, P.; Gilkes, N.R.; Miller Jr., R.C.; Warren, A.J.; Kilburn, D.G. An internal cellulose-binding domain mediates adsorption of an engineered bifunctional xylanase/cellulase (1994), Protein Eng., 7, 117-123.
[Lee 1999] Lee, T.K.; Kim, C.H. Molecular cloning and expression of an endo-beta-1,4-D-glucanase I (avicelase I) gene from Bacillus cellulolyticus K-12 and characterization of the recombinant enzyme (1999), Appl. Biochem. Biotechnol., 80, 121-125.
[Kim 1995] Kim, C.H. Characterization and substrate specificity of an endo-beta-1,4-D-glucanase I (avicelase I) from an extracellular multienzyme complex of Bacillus circulans (1995), Appl. Environ. Microbiol., 61, 959-965.
[Hakamada 2002] Hakamada, Y.; Endo, K.; Takizawa, S.; Kobayashi, T.; Shirai, T.; Yamane, T.; Ito, S. Enzymatic properties, crystallization, and deduced amino acid sequence of an alkaline endoglucanase from Bacillus circulans (2002), Biochim. Biophys. Acta, 1570, 174-180.
[Ding 2001] Ding, S.J.; Ge, W.; Buswell, J.A. Endoglucanase I from the edible straw mushroom,Volvariella volvacea: purification, characterization, cloning and expression (2001), Eur. J. Biochem., 268, 5687-5695.
[Sugimura 2003] Sugimura, M.; Watanabe, H.; Lo, N.; Saito, H. Purification, characterization, cDNA cloning and nucleotide sequencing of a cellulase from the yellow-spotted longicorn beetle, Psacothea hilaris (2003), Eur. J. Biochem., 270, 3455-3460.
[Ye 2001] Ye, X.Y.; Ng, T.B.; Cheng, K.J. Purification and characterization of a cellulase from the ruminal fungus Orpinomyces joyonii cloned in Escherichia coli (2001), Int. J. Biochem. Cell Biol., 33, 87-94.
[Rahman 2002] Rahman, M.; Bhuiyan, S.H.; Nirasawa, S.; Kitaoka, M.; Hayashi, K. Characterization of an endo-beta-1,4-glucanase of Thermotoga maritima expressed in Escherichia coli (2002), J. Appl. Glycosci., 49, 487-495.
[Gaudin 2000] Gaudin, C.; Belaich, A.; Champ, S.; Belaich, J.P. CelE, a multidomain cellulase from Clostridium cellulolyticum: a key enzyme in the cellulosome? (2000), J. Bacteriol., 182, 1910-1915.
[Belaich 2002] Belaich, A.; Parsiegla, G.; Gal, L.; Villard, C.; Haser, R.; Belaich, J.P. Cel9M, a new family 9 cellulase of the Clostridium cellulolyticum cellulosome (2002), J. Bacteriol., 184, 1378-1384.
[Molhoj 2001] Molhoj, M.; Ulvskov, P.; Dal Degan, F. Characterization of a functional soluble form of a Brassica napus membrane-anchored endo-1,4-beta-glucanase heterologously expressed in Pichia pastoris (2001), Plant Physiol., 127, 674-684.
[Yoda 2005] Yoda, K.; Toyoda, A.; Mukoyama, Y.; Nakamura, Y.; Minato, H. Cloning, sequencing, and expression of a Eubacterium cellulosolvens 5 gene encoding an endoglucanase (Cel5A) with novel carbohydrate-binding modules, and properties of Cel5A (2005), Appl. Environ. Microbiol., 71, 5787-5793.
[Zhou 2004] Zhou, W.; Irwin, D.C.; Escovar-Kousen, J.; Wilson, D.B. Kinetic studies of Thermobifida fusca Cel9A active site mutant enzymes (2004), Biochemistry, 43, 9655-9663.
[Saha 2004] Saha, B.C. Production, purification and properties of endoglucanase from a newly isolated strain of Mucor circinelloides (2004), Proc. Biochem., 39, 1871-1876.
[Hirasawa 2006] Hirasawa, K.; Uchimura, K.; Kashiwa, M.; Grant, W.D.; Ito, S.; Kobayashi, T.; Horikoshi, K. Salt-activated endoglucanase of a strain of alkaliphilic Bacillus agaradhaerens (2006), Antonie van Leeuwenhoek, 89, 211-219.
[Feng 2007] Feng, Y.; Duan, C.J.; Pang, H.; Mo, X.C.; Wu, C.F.; Yu, Y.; Hu, Y.L.; Wei, J.; Tang, J.L.; Feng, J.X. Cloning and identification of novel cellulase genes from uncultured microorganisms in rabbit cecum and characterization of the expressed cellulases (2007), Appl. Microbiol. Biotechnol., 75, 319-328.
[Liu 2006a] Liu, J.; Xia, W. Purification and characterization of a bifunctional enzyme with chitosanase and cellulase activity from commercial cellulase (2006), Biochem. Eng. J., 30, 82-87.
[Lee 2008] Lee, Y.J.; Kim, B.K.; Lee, B.H.; Jo, K.I.; Lee, N.K.; Chung, C.H.; Lee, Y.C.; Lee, J.W. Purification and characterization of cellulase produced by Bacillus amyoliquefaciens DL-3 utilizing rice hull (2008), Biores. Technol., 99, 378-386.
[Ogura 2006] Ogura, J.; Toyoda, A.; Kurosawa, T.; Chong, A.L.; Chohnan, S.; Masaki, T. Purification, characterization, and gene analysis of cellulase (Cel8A) from Lysobacter sp. IB-9374 (2006), Biosci. Biotechnol. Biochem., 70, 2420-2428.
[Wang 2009a] Wang, Y.; Yuan, H.; Wang, J.; Yu, Z. Truncation of the cellulose binding domain improved thermal stability of endo-beta-1,4-glucanase from Bacillus subtilis JA18 (2009), Biores. Technol., 100, 345-349.
[Li 2008a] Li, Y.; Wilson, D.B. Chitin binding by Thermobifida fusca cellulase catalytic domains (2008), Biotechnol. Bioeng., 100, 644-652.
[Szijarto 2008] Szijarto, N.; Siika-Aho, M.; Tenkanen, M.; Alapuranen, M.; Vehmaanperae, J.; Reczey, K.; Viikari, L. Hydrolysis of amorphous and crystalline cellulose by heterologously produced cellulases of Melanocarpus albomyces (2008), J. Biotechnol., 136, 140-147.
[Saleem 2008] Saleem, M.; Akhtar, M.S.; Yasmin, R.; Zahid, M.; Malik, N.N.; Afzal, M.; Rajoka, M.I. Production, purification and characterization of beta-1,4-endoglucanase from a novel bacterial strain CTP-09 of a Bacillus sp (2008), Protein Pept. Lett., 15, 402-410.
[Luo 2010] Luo, H.; Yang, J.; Yang, P.; Li, J.; Huang, H.; Shi, P.; Bai, Y.; Wang, Y.; Fan, Y.; Yao, B. Gene cloning and expression of a new acidic family 7 endo-beta-1,3-1,4-glucanase from the acidophilic fungus Bispora sp. MEY-1 (2010), Appl. Microbiol. Biotechnol., 85, 1015-1023.
[Kim 2011a] Kim, H.W.; Ishikawa, K. Functional analysis of hyperthermophilic endocellulase from Pyrococcus horikoshii by crystallographic snapshots (2011), Biochem. J., 437, 223-230.
[Cheng 2011] Cheng, Y.; Ko, T.; Wu, T.; Ma, Y.; Huang, C.; Lai, H.; Wang, A.; Liu, J.; Guo, R. Crystal structure and substrate-binding mode of cellulase 12A from Thermotoga maritima (2011), Proteins, 79, 1193-1204.
[Bauer 1999] Bauer, M.W.; Driskill, L.E.; Callen, W.; Snead, M.A.; Mathur, E.J.; Kelly, R.M. An endoglucanase, EglA, from the hyperthermophilic archaeon Pyrococcus furiosus hydrolyzes beta-1,4 bonds in mixed-linkage (1-->3),(1-->4)-beta-D-glucans and cellulose (1999), J. Bacteriol., 181, 284-290.
[Girfoglio 2012] Girfoglio, M.; Rossi, M.; Cannio, R. Cellulose degradation by Sulfolobus solfataricus requires a cell-anchored endo-beta-1-4-glucanase (2012), J. Bacteriol., 194, 5091-5100.
[Huang 2005a] Huang, Y.; Krauss, G.; Cottaz, S.; Driguez, H.; Lipps, G. A highly acid-stable and thermostable endo-beta-glucanase from the thermoacidophilic archaeon Sulfolobus solfataricus (2005), Biochem. J., 385, 581-588.
[Klose 2012] Klose, H.; Röder, J.; Girfoglio, M.; Fischer, R.; Commandeur, U. Hyperthermophilic endoglucanase for in planta lignocellulose conversion (2012), Biotechnol. Biofuels, 5, 63.
[Wang 2014] Wang, K.; Luo, H.; Bai, Y.; Shi, P.; Huang, H.; Xue, X.; Yao, B. A thermophilic endo-1,4-beta-glucanase from Talaromyces emersonii CBS394.64 with broad substrate specificity and great application potentials (2014), Appl. Microbiol. Biotechnol., 98, 7051-7060.
[McCleary 2014] McCleary, B.V.; Mangan, D.; Daly, R.; Fort, S.; Ivory, R.; McCormack, N. Novel substrates for the measurement of endo-1,4-beta-glucanase (endo-cellulase) (2014), Carbohydr. Res., 385, 9-17.
[Tsuji 2012] Tsuji, A.; Sato, S.; Kondo, A.; Tominaga, K.; Yuasa, K. Purification and characterization of cellulase from North Pacific krill (Euphausia pacifica). Analysis of cleavage specificity of the enzyme (2012), Comp. Biochem. Physiol. B, 163, 324-333.
[Rawat 2012] Rawat, R.; Tewari, L. Purification and characterization of an acidothermophilic cellulase enzyme produced by Bacillus subtilis strain LFS3 (2012), Extremophiles, 16, 637-644.
[Dipasquale 2014] Dipasquale, L.; Romano, I.; Picariello, G.; Calandrelli, V.; Lama, L. Characterization of a native cellulase activity from an anaerobic thermophilic hydrogen-producing bacterium Thermosipho sp. strain 3 (2014), Ann. Microbiol., 64, 1493-1503.
[Rawat 2015] Rawat, R.; Kumar, S.; Chadha, B.S.; Kumar, D.; Oberoi, H.S. An acidothermophilic functionally active novel GH12 family endoglucanase from Aspergillus niger HO: purification, characterization and molecular interaction studies (2015), Antonie Van Leeuwenhoek, 107, 103-117.
[Boyce 2015] Boyce, A.; Walsh, G. Characterisation of a novel thermostable endoglucanase from Alicyclobacillus vulcanalis of potential application in bioethanol production (2015), Appl. Microbiol. Biotechnol., 99, 7515-7525.
[Yu 2015] Yu, H.; Li, X. Alkali-stable cellulase from a halophilic isolate, Gracilibacillus sp. SK1 and its application in lignocellulosic saccharification for ethanol production (2015), Biomass Bioenergy, 81, 19-25.
[Wang 2015] Wang, M.; Lai, G.L.; Nie, Y.; Geng, S.; Liu, L.; Zhu, B.; Shi, Z.; Wu, X.L. Synergistic function of four novel thermostable glycoside hydrolases from a long-term enriched thermophilic methanogenic digester (2015), Front. Microbiol., 6, 509.
[Manavalan 2015] Manavalan, T.; Manavalan, A.; Thangavelu, K.P.; Heese, K. Characterization of a novel endoglucanase from Ganoderma lucidum (2015), J. Basic Microbiol., 55, 761-771.
[Huy 2016a] Huy, N.D.1; Nguyen, C.L.; Park, H.S.; Loc, N.H.; Choi, M.S.; Kim, D.H.; Seo, J.W.; Park, S.M. Characterization of a novel manganese dependent endoglucanase belongs in GH family 5 from Phanerochaete chrysosporium (2016), J. Biosci. Bioeng., 121, 154-159.
[Zafar 2014] Zafar, M.; Ahmed, S.; Khan, M.I.; Jamil, A. Recombinant expression and characterization of a novel endoglucanase from Bacillus subtilis in Escherichia coli (2014), Mol. Biol. Rep., 41, 3295-3302.
[Bayram Akcapinar 2015] Bayram Akcapinar, G.; Venturini, A.; Martelli, P.L.; Casadio, R.; Sezerman, U.O. Modulating the thermostability of endoglucanase I from Trichoderma reesei using computational approaches (2015), Protein Eng. Des. Sel., 28, 127-135.
[Woo 2014] Woo, M.H.; Chang, Y.H.; Lee, H.S.; Pak, P.J.; Kim, J.S.; Chung, N. First thermostable endo-beta-1,4-glucanase from newly isolated Xanthomonas sp. EC102 (2014), Protein J., 33, 110-117.
[Okano 2015] Okano, H.; Kanaya, E.; Ozaki, M.; Angkawidjaja, C.; Kanaya, S. Structure, activity, and stability of metagenome-derived glycoside hydrolase family 9 endoglucanase with an N-terminal Ig-like domain (2015), Protein Sci., 24, 408-419.
[Ganju 1990] Ganju, R. K.; S. K. Murthy; P. J., Vithayathil Purification and functional characteristics of an endocellulase from Chaetomium thermophile var. coprophile (1990), Carbohydr. Res., 197, 245-255.
[Roy 1990] Roy, S. K.; S. K. Dey; S. K. Raha; Chakrabarty, S.L. Purification and properties of an extracellular endoglucanase from Myceliophthora thermophila D-14 (ATCC 48104) (1990), J. Gen. Microbiol., 136, 1967-1971.
[Huang 2005b] Huang, Y.; Krauss, G.; Cottaz, S.; Driguez, H.; Lipps, G. A highly acid-stable and thermostable endo-beta-glucanase from the thermoacidophilic archaeon Sulfolobus solfataricus (2005), Biochem. J., 15, 581-588 .
[Shepherd 1981] Shepherd, M.G.; Tong, C.C.; Cole, A.L. Substrate specificity and mode of action of the cellulases from the thermophilic fungus Thermoascus aurantiacus (1981), Biochem. J., 193, 67-74 .
[Merzlov 2015] Merzlov, D.A.; Zorov, I.N.; Dotsenko, G.S.; Denisenko, Y.A.; Rozhkova, A.M.; Satrutdinov, A.D.; Rubtsova, E.A.; Kondratieva, E.G.; Sinitsyn, A.P. Properties of enzyme preparations and homogeneous enzymes - endoglucanases EG2 Penicillium verruculosum and LAM Myceliophthora thermophila (2015), Biochemistry (Moscow), 80, 473-482 .
[Miettinen-Oinonen 2004b] Miettinen-Oinonen, A.; Londesborough, J.; Joutsjoki, V.; Lantto, R.; Vehmaanpera, J. Three cellulases from Melanocarpus albomyces for textile treatment at neutral pH (2004), Enzyme Microb. Technol., 34, 332-341 .
[Silva 2013] Silva, J.C.; Guimaraes, L.H.; Salgado, J.C.; Furriel, R.P.; Polizeli, M.L.; Rosa, J.C.; Jorge, J.A. Purification and biochemical characterization of glucose-cellobiose-tolerant cellulases from Scytalidium thermophilum (2013), Folia Microbiol. (Praha), 58, 561-568 .
[Huy 2016b] Huy, N.D.; Nguyen, C.L.; Park, H.S.; Loc, N.H.; Choi, M.S.; Kim, D.H.; Seo, J.W.; Park, S.M. Characterization of a novel manganese dependent endoglucanase belongs in GH family 5 from Phanerochaete chrysosporium (2016), J. Biosci. Bioeng., 121, 154-159 .
[Voutilainen 2010] Voutilainen, S.; Murray, P.; Tuohy, M.; Koivula, A. Expression of Talaromyces emersonii cellobiohydrolase Cel7A in Saccharomyces cerevisiae and rational mutagenesis to improve its thermostability and activity (2010), Protein Eng. Des. Sel., 23, 69-79 .
[Wolski 2016] Wolski, P.; Dana, C.; Clark, D.; Blanch, H. Engineering ionic liquid-tolerant cellulases for biofuels production (2016), Protein Eng. Des. Sel., 29, 117-122 .
[Mangan 2016] Mangan, D.; Cornaggia, C.; McKie, V.; Kargelis, T.; McCleary, B.V. A novel automatable enzyme-coupled colorimetric assay for endo-1,4-beta-glucanase (cellulase) (2016), Anal. Bioanal. Chem., 408, 4159-4168 .
[Song 2017] Song, J.M.; Hong, S.K.; An, Y.J.; Kang, M.H.; Hong, K.H.; Lee, Y.H.; Cha, S.S. Genetic and structural characterization of a thermo-tolerant, cold-active, and acidic endo-beta-1,4-glucanase from Antarctic springtail, Cryptopygus antarcticus (2017), J. Agric. Food Chem., 65, 1630-1640 .
[Ueda 2016] Ueda, M.; Maruyama, T.; Kawasaki, K.; Nakazawa, M.; Sakaguchi, M. Purification, characterization, and gene cloning of a cold-adapted endo-1,4-beta-glucanase from Bellamya chinensis laeta (2016), Mol. Biotechnol., 58, 241-250 .
[Godoy 2018] Godoy, A.S.; Pereira, C.S.; Ramia, M.P.; Silveira, R.L.; Camilo, C.M.; Kadowaki, M.A.; Lange, L.; Busk, P.K.; Nascimento, A.S.; Skaf, M.S.; Polikarpov, I. Structure, computational and biochemical analysis of PcCel45A endoglucanase from Phanerochaete chrysosporium and catalytic mechanisms of GH45 subfamily C members (2018), Sci. Rep., 8, 3678 .
[Cheng 2016] Cheng, J.; Huang, S.; Jiang, H.; Zhang, Y.; Li, L.; Wang, J.; Fan, C. Isolation and characterization of a non-specific endoglucanase from a metagenomic library of goat rumen (2016), World J. Microbiol. Biotechnol., 32, 1-8 .
[Cha 2018] Cha, J.H.; Yoon, J.J.; Cha, C.J. Functional characterization of a thermostable endoglucanase belonging to glycoside hydrolase family 45 from Fomitopsis palustris (2018), Appl. Microbiol. Biotechnol., 102, 6515-6523 .
[de Araujo 2019] de Araujo, E.A.; de Oliveira Neto, M.; Polikarpov, I. Biochemical characterization and low-resolution SAXS structure of two-domain endoglucanase BlCel9 from Bacillus licheniformis (2019), Appl. Microbiol. Biotechnol., 103, 1275-1287 .
[Saxena 2018] Saxena, H.; Hsu, B.; de Asis, M.; Zierke, M.; Sim, L.; Withers, S.G.; Wakarchuk, W. Characterization of a thermostable endoglucanase from Cellulomonas fimi ATCC484 (2018), Biochem. Cell Biol., 96, 68-76 .
[Silva 2018] Silva, T.P.; de Albuquerque, F.S.; Dos Santos, C.W.V.; Franco, M.; Caetano, L.C.; Pereira, H.J.V. Production, purification, characterization and application of a new halotolerant and thermostable endoglucanase of Botrytis ricini URM 5627 (2018), Biores. Technol., 270, 263-269 .
[Daas 2018] Daas, M.J.A.; Nijsse, B.; van de Weijer, A.H.P.; Groenendaal, B.W.A.J.; Janssen, F.; van der Oost, J.; van Kranenburg, R. Engineering Geobacillus thermodenitrificans to introduce cellulolytic activity; expression of native and heterologous cellulase genes (2018), BMC Biotechnol., 18, 42 .
[Berto 2019] Berto, G.L.; Velasco, J.; Tasso Cabos Ribeiro, C.; Zanphorlin, L.M.; Noronha Domingues, M.; Tyago Murakami, M.; Polikarpov, I.; de Oliveira, L.C.; Ferraz, A.; Segato, F. Functional characterization and comparative analysis of two heterologous endoglucanases from diverging subfamilies of glycosyl hydrolase family 45 (2019), Enzyme Microb. Technol., 120, 23-35 .
[Khalili Ghadikolaei 2018] Khalili Ghadikolaei, K.; Gharechahi, J.; Haghbeen, K.; Akbari Noghabi, K.; Hosseini Salekdeh, G.; Shahbani Zahiri, H. A cold-adapted endoglucanase from camel rumen with high catalytic activity at moderate and low temperatures an anomaly of truly cold-adapted evolution in a mesophilic environment (2018), Extremophiles, 22, 315-326 .
[Hua 2018] Hua, C.; Li, W.; Han, W.; Wang, Q.; Bi, P.; Han, C.; Zhu, L. Characterization of a novel thermostable GH7 endoglucanase from Chaetomium thermophilum capable of xylan hydrolysis (2018), Int. J. Biol. Macromol., 117, 342-349 .
[Boyce 2018] Boyce, A.; Walsh, G. Expression and characterisation of a thermophilic endo-1,4-beta-glucanase from Sulfolobus shibatae of potential industrial application (2018), Mol. Biol. Rep., 45, 2201-2211 .
[Li 2018b] Li, W.; Ji, P.; Zhou, Q.; Hua, C.; Han, C. Insights into the synergistic biodegradation of waste papers using a combination of thermostable endoglucanase and cellobiohydrolase from Chaetomium thermophilum (2018), Mol. Biotechnol., 60, 49-54 .
[Mohammad 2019] Mohammad, S.F.; Feng, Y.; Yang, G. Optimization of cell culture and cell disruption processes to enhance the production of thermophilic cellulase FnCel5A in E.coli using response surface methodology (2019), PLoS ONE, 14, e0210595 .
[Schroeder 2018] Schroeder, C.; Burkhardt, C.; Busch, P.; Schirrmacher, G.; Claren, J.; Antranikian, G. Characterization of a theme C glycoside hydrolase family 9 endo-beta-glucanase from a biogas reactor metagenome (2018), Protein J., 37, 454-460 .